TRNA-queuosine biosynthesis in Gluconacetobacter diazotrophicus (strain ATCC 49037 / DSM 5601 / CCUG 37298 / CIP 103539 / LMG 7603 / PAl5)

Class: tRNA modification

Member: S-adenosylmethionine:tRNA ribosyltransferase-isomerase, gene queA (GDI0876), UniProt A9HBI8, EC 2.4.99.17
  7-aminomethyl-7-carbaguanosine(34) in tRNA + S-adenosyl-L-methionine = epoxyqueuosine(34) in tRNA + adenine + L-methionine + 2 H(+) [RHEA:32155]
  Location: Cytoplasm
  Evidence for the pathway: by sequence model
Member: Queuine tRNA-ribosyltransferase, gene tgt (GDI0877), UniProt A9HBJ2, EC 2.4.2.29
  7-aminomethyl-7-carbaguanine + guanosine(34) in tRNA = 7-aminomethyl-7-carbaguanosine(34) in tRNA + guanine [RHEA:24104]
  Cofactors: Zn(2+)
  Evidence for the pathway: by sequence model
